Organism: Homo sapiens
Type: enzyme
EC: 1.14.16.4
General function: Involved in amino acid binding
Domains: Biopterin_H (PF00351), ACT (PF01842)

## Reactions
Tetrahydrobiopterin + L-Tryptophan + Oxygen = 5-Hydroxy-L-tryptophan + 4a-Carbinolamine tetrahydrobiopterin + Water (experimental data; R01814)

## Associated metabolites
Tetrahydrobiopterin (PMID 11517215); Dihydrobiopterin (PMID 12379098); 5-Hydroxy-L-tryptophan; Fe2+; L-Tryptophan (PMID 16953590, 16897368, 17519505, 17492791, 17376153); Oxygen; Water; 4a-Hydroxytetrahydrobiopterin; 4a-Carbinolamine tetrahydrobiopterin

## Pathways
Serotonergic synapse (map04726); serotonin biosynthesis; Tryptophan metabolism (map00380); Tryptophan metabolism (map00380)

## Gene Ontology
Biological process: mammary gland alveolus development; small molecule metabolic process; response to stress; indolalkylamine biosynthetic process; aromatic amino acid family metabolic process; serotonin biosynthetic process; bone remodeling
Cellular component: cytosol; neuron projection
Function: cation binding; tryptophan 5-monooxygenase activity; monooxygenase activity; ion binding; metal ion binding; binding; catalytic activity; transition metal ion binding; carboxylic acid binding; amino acid binding; oxidoreductase activity; iron ion binding; oxidoreductase activity, acting on paired donors, with incorporation or reduction of molecular oxygen, reduced pteridine as one donor, and incorporation of one atom of oxygen
Molecular function: amino acid binding; iron ion binding; tryptophan 5-monooxygenase activity
Process: metabolic process; cellular metabolic process; serotonin biosynthetic process; serotonin metabolic process; indolalkylamine metabolic process; aromatic amino acid family metabolic process; cellular biogenic amine metabolic process; cellular amino acid derivative metabolic process; cellular amino acid metabolic process; cellular amino acid and derivative metabolic process; oxidation reduction

## References
PMID 15489334, PMID 2377472, PMID 7986090, PMID 9751214, PMID 12379098

Protein: Tryptophan 5-hydroxylase 1 (gene TPH1, UniProt P17752, HMDBP00469, locus 11p15.3-p14); also called Tryptophan 5-monooxygenase 1